Causal activity model. Organism: Homo sapiens.

1. G protein-coupled receptor activity, enabled by SMO [PMID 31168089]
   occurs in: non-motile cilium membrane [PMID 22072986]
   part of: smoothened signaling pathway [PMID 31168089]
   indirectly positively regulates (+) step 2 (GRK2 G protein-coupled receptor kinase activity) [PMID 31168089]

2. G protein-coupled receptor kinase activity, enabled by GRK2 [PMID 40384633]
   input: GPR161 [PMID 40384633]
   part of: intraciliary retrograde transport (part of negative regulation of protein localization to ciliary membrane) [PMID 40384633]
   provides input for step 3 (ARRB1 protein-macromolecule adaptor activity) [PMID 40384633]

3. protein-macromolecule adaptor activity, enabled by ARRB1 [PMID 40384633]
   input: GPR161 [PMID 40384633]; BBSome [PMID 40384633]
   part of: intraciliary retrograde transport (part of negative regulation of protein localization to ciliary membrane) [PMID 40384633]
   directly positively regulates (+) step 4 (BBSome protein carrier activity) [PMID 40384633]

4. protein carrier activity, enabled by BBSome [PMID 40384633]
   input: GPR161 [PMID 40384633]
   part of: intraciliary retrograde transport (part of negative regulation of protein localization to ciliary membrane) [PMID 40384633]
   directly positively regulates (+) step 5 (intraciliary transport particle B protein carrier activity) [PMID 40384633]

5. protein carrier activity, enabled by intraciliary transport particle B (made of IFT27) [PMID 40384633]
   input: GPR161 [PMID 40384633]
   part of: intraciliary retrograde transport (part of negative regulation of protein localization to ciliary membrane) [PMID 40384633]

Gene products: ARRB1, GPR161, GRK2, IFT27, SMO

Model: GPR161 is exported from primary cilium in response to smoothened signaling via a beta-arrestin, BBSome and IFT-B complex-dependent mechanism (Human).